Dietary Carbohydrates
Rattus norvegicus, Comparative Toxicogenomics Database, MeSH D004040

Dietary Carbohydrates results in decreased expression of mRNA:
- Amhr2, Kiss1, Kiss1r, Lepr (PMID 37211339)
- Cox4i1, Dld (PMID 26671069)
- Irs1, Nos3 (PMID 23872130)

Dietary Carbohydrates results in decreased expression of protein:
- Cnr1, Dld, Glo1, Pkm (PMID 26671069)
- Irs1, Nos3 (PMID 23872130)

Dietary Carbohydrates results in increased expression of protein:
- Eno3, Gpi, Ldha, Tpi1 (PMID 26671069)
- Nos2 (PMID 23872130)

Dietary Carbohydrates results in increased expression of mRNA:
- Fshb (PMID 37211339)
- Nos2 (PMID 23872130)

Interactions in context:
- [Cholesterol, Dietary co-treated with Dietary Carbohydrates] results in increased expression of ACACA mRNA (PMID 22579924)
- [Dietary Carbohydrates co-treated with Dietary Fats] results in decreased cleavage of CASP3 protein (PMID 22535755)
- Quercetin inhibits the reaction [[Dietary Carbohydrates co-treated with Dietary Fats] results in decreased cleavage of CASP3 protein] (PMID 22535755)
- Berberine affects the reaction [[Streptozocin co-treated with Dietary Carbohydrates co-treated with Dietary Fats] affects the activity of CAT protein] (PMID 20828602)
- Dietary Carbohydrates inhibits the reaction [sodium arsenite results in decreased activity of CAT protein] (PMID 24368942)
- Rosiglitazone affects the reaction [[Streptozocin co-treated with Dietary Carbohydrates co-treated with Dietary Fats] affects the activity of CAT protein] (PMID 20828602)
- [Streptozocin co-treated with Dietary Carbohydrates co-treated with Dietary Fats] affects the activity of CAT protein (PMID 20828602)
- Berberine affects the reaction [[Streptozocin co-treated with Dietary Carbohydrates co-treated with Dietary Fats] affects the expression of CCNT1 mRNA] (PMID 20828602)
- Berberine affects the reaction [[Streptozocin co-treated with Dietary Carbohydrates co-treated with Dietary Fats] affects the expression of CCNT1 protein] (PMID 20828602)
- Fenofibrate affects the reaction [[Streptozocin co-treated with Dietary Carbohydrates co-treated with Dietary Fats] affects the expression of CCNT1 mRNA] (PMID 20828602)
- Fenofibrate affects the reaction [[Streptozocin co-treated with Dietary Carbohydrates co-treated with Dietary Fats] affects the expression of CCNT1 protein] (PMID 20828602)
- Rosiglitazone affects the reaction [[Streptozocin co-treated with Dietary Carbohydrates co-treated with Dietary Fats] affects the expression of CCNT1 mRNA] (PMID 20828602)
- Rosiglitazone affects the reaction [[Streptozocin co-treated with Dietary Carbohydrates co-treated with Dietary Fats] affects the expression of CCNT1 protein] (PMID 20828602)
- [Streptozocin co-treated with Dietary Carbohydrates co-treated with Dietary Fats] affects the expression of CCNT1 mRNA (PMID 20828602)
- [Streptozocin co-treated with Dietary Carbohydrates co-treated with Dietary Fats] affects the expression of CCNT1 protein (PMID 20828602)
- Berberine affects the reaction [[Streptozocin co-treated with Dietary Carbohydrates co-treated with Dietary Fats] affects the expression of CDK9 mRNA] (PMID 20828602)
- Berberine affects the reaction [[Streptozocin co-treated with Dietary Carbohydrates co-treated with Dietary Fats] affects the expression of CDK9 protein] (PMID 20828602)
- Fenofibrate affects the reaction [[Streptozocin co-treated with Dietary Carbohydrates co-treated with Dietary Fats] affects the expression of CDK9 mRNA] (PMID 20828602)
- Fenofibrate affects the reaction [[Streptozocin co-treated with Dietary Carbohydrates co-treated with Dietary Fats] affects the expression of CDK9 protein] (PMID 20828602)
- Rosiglitazone affects the reaction [[Streptozocin co-treated with Dietary Carbohydrates co-treated with Dietary Fats] affects the expression of CDK9 mRNA] (PMID 20828602)
- Rosiglitazone affects the reaction [[Streptozocin co-treated with Dietary Carbohydrates co-treated with Dietary Fats] affects the expression of CDK9 protein] (PMID 20828602)
- [Streptozocin co-treated with Dietary Carbohydrates co-treated with Dietary Fats] affects the expression of CDK9 mRNA (PMID 20828602)
- [Streptozocin co-treated with Dietary Carbohydrates co-treated with Dietary Fats] affects the expression of CDK9 protein (PMID 20828602)
- AM 251 inhibits the reaction [Dietary Carbohydrates results in decreased expression of CNR1 protein] (PMID 26671069)
- AM 251 inhibits the reaction [Dietary Carbohydrates results in decreased expression of COX4I1 mRNA] (PMID 26671069)
- AM 251 inhibits the reaction [Dietary Carbohydrates results in decreased expression of DLD mRNA] (PMID 26671069)
- AM 251 inhibits the reaction [Dietary Carbohydrates results in decreased expression of DLD protein] (PMID 26671069)
- AM 251 inhibits the reaction [Dietary Carbohydrates results in increased expression of ENO3 protein] (PMID 26671069)
- [Cholesterol, Dietary co-treated with Dietary Carbohydrates] results in increased expression of FASN mRNA (PMID 22579924)
- AM 251 inhibits the reaction [Dietary Carbohydrates results in decreased expression of GLO1 protein] (PMID 26671069)
- AM 251 inhibits the reaction [Dietary Carbohydrates results in increased expression of GPI protein] (PMID 26671069)
- [Dietary Carbohydrates co-treated with Dietary Fats] results in increased activity of GPT protein (PMID 22535755)
- Quercetin inhibits the reaction [[Dietary Carbohydrates co-treated with Dietary Fats] results in increased activity of GPT protein] (PMID 22535755)
- [Dietary Carbohydrates co-treated with Dietary Fats] results in decreased expression of HMOX1 protein (PMID 22535755)
- Quercetin inhibits the reaction [[Dietary Carbohydrates co-treated with Dietary Fats] results in decreased expression of HMOX1 protein] (PMID 22535755)
- AM 251 inhibits the reaction [Dietary Carbohydrates results in increased expression of LDHA protein] (PMID 26671069)
- [Cholesterol, Dietary co-treated with Dietary Carbohydrates] results in increased expression of LEP protein (PMID 22579924)
- Dietary Carbohydrates results in increased expression of and results in increased secretion of LHB protein (PMID 37211339)
- [Cholesterol, Dietary co-treated with Dietary Carbohydrates] results in decreased expression of LPL mRNA (PMID 22579924)
- [Dietary Carbohydrates co-treated with Dietary Fats] results in decreased expression of NFE2L2 protein (PMID 22535755)
- Quercetin inhibits the reaction [[Dietary Carbohydrates co-treated with Dietary Fats] results in decreased expression of NFE2L2 protein] (PMID 22535755)
- Resveratrol inhibits the reaction [Dietary Carbohydrates results in increased expression of NOS2 mRNA] (PMID 23872130)
- Resveratrol inhibits the reaction [Dietary Carbohydrates results in increased expression of NOS2 protein] (PMID 23872130)
- Resveratrol inhibits the reaction [Dietary Carbohydrates results in decreased expression of NOS3 mRNA] (PMID 23872130)
- Resveratrol inhibits the reaction [Dietary Carbohydrates results in decreased expression of NOS3 protein] (PMID 23872130)
- [Cholesterol, Dietary co-treated with Dietary Carbohydrates] results in decreased expression of PNPLA2 mRNA (PMID 22579924)
- Berberine inhibits the reaction [[Streptozocin co-treated with Dietary Fats co-treated with Dietary Carbohydrates] results in increased expression of PPARA protein] (PMID 18338635)
- Fenofibrate inhibits the reaction [[Streptozocin co-treated with Dietary Fats co-treated with Dietary Carbohydrates] results in increased expression of PPARA protein] (PMID 18338635)
- [Streptozocin co-treated with Dietary Fats co-treated with Dietary Carbohydrates] results in increased expression of PPARA protein (PMID 18338635)
- Berberine inhibits the reaction [[Streptozocin co-treated with Dietary Fats co-treated with Dietary Carbohydrates] results in increased expression of PPARD protein] (PMID 18338635)
- Fenofibrate inhibits the reaction [[Streptozocin co-treated with Dietary Fats co-treated with Dietary Carbohydrates] results in increased expression of PPARD protein] (PMID 18338635)
- [Streptozocin co-treated with Dietary Fats co-treated with Dietary Carbohydrates] results in increased expression of PPARD protein (PMID 18338635)
- Berberine inhibits the reaction [[Streptozocin co-treated with Dietary Fats co-treated with Dietary Carbohydrates] results in decreased expression of PPARG protein] (PMID 18338635)
- Rosiglitazone inhibits the reaction [[Streptozocin co-treated with Dietary Fats co-treated with Dietary Carbohydrates] results in decreased expression of PPARG protein] (PMID 18338635)
- [Streptozocin co-treated with Dietary Fats co-treated with Dietary Carbohydrates] results in decreased expression of PPARG protein (PMID 18338635)
- [Cholesterol, Dietary co-treated with Dietary Carbohydrates] results in increased expression of SREBF1 protein (PMID 22579924)

Effects on cell and tissue processes:
- AM 251 inhibits the reaction [Dietary Carbohydrates results in increased adipose tissue development], in Abdominal Muscles (PMID 26671069)
- Dietary Carbohydrates results in increased adipose tissue development, in Abdominal Muscles (PMID 26671069)
- [AM 251 co-treated with Dietary Carbohydrates] affects adult feeding behavior (PMID 26671069)
- Dietary Carbohydrates affects adult feeding behavior (PMID 26671069)
- [Dietary Carbohydrates co-treated with Dietary Fats] results in increased alkaline phosphatase activity, in Plasma (PMID 22535755)
- Quercetin inhibits the reaction [[Dietary Carbohydrates co-treated with Dietary Fats] results in increased alkaline phosphatase activity], in Plasma (PMID 22535755)
- Dietary Carbohydrates promotes the reaction [EDN1 protein results in increased artery smooth muscle contraction], in Aorta, Thoracic (PMID 23872130)
- Resveratrol inhibits the reaction [Dietary Carbohydrates promotes the reaction [EDN1 protein results in increased artery smooth muscle contraction]], in Aorta, Thoracic (PMID 23872130)
- [Dietary Carbohydrates co-treated with Dietary Fats] results in increased cholesterol biosynthetic process, in Plasma (PMID 22535755)
- Dietary Carbohydrates affects cholesterol homeostasis, in Plasma (PMID 23872130)
- Resveratrol inhibits the reaction [Dietary Carbohydrates affects cholesterol homeostasis], in Plasma (PMID 23872130)
- Dietary Carbohydrates affects glucose homeostasis, in Plasma (PMID 23872130)
- Resveratrol inhibits the reaction [Dietary Carbohydrates affects glucose homeostasis], in Plasma (PMID 23872130)
- Berberine affects the reaction [[Streptozocin co-treated with Dietary Carbohydrates co-treated with Dietary Fats] affects glutathione biosynthetic process], in Serum (PMID 20828602)
- Berberine affects the reaction [[Streptozocin co-treated with Dietary Carbohydrates co-treated with Dietary Fats] affects glutathione biosynthetic process], in Liver (PMID 20828602)
- Rosiglitazone affects the reaction [[Streptozocin co-treated with Dietary Carbohydrates co-treated with Dietary Fats] affects glutathione biosynthetic process], in Serum (PMID 20828602)
- Rosiglitazone affects the reaction [[Streptozocin co-treated with Dietary Carbohydrates co-treated with Dietary Fats] affects glutathione biosynthetic process], in Liver (PMID 20828602)
- [Streptozocin co-treated with Dietary Carbohydrates co-treated with Dietary Fats] affects glutathione biosynthetic process, in Liver (PMID 20828602)
- [Streptozocin co-treated with Dietary Carbohydrates co-treated with Dietary Fats] affects glutathione biosynthetic process, in Serum (PMID 20828602)
- Berberine affects the reaction [[Streptozocin co-treated with Dietary Carbohydrates co-treated with Dietary Fats] affects glutathione peroxidase activity], in Liver (PMID 20828602)
- Berberine affects the reaction [[Streptozocin co-treated with Dietary Carbohydrates co-treated with Dietary Fats] affects glutathione peroxidase activity], in Serum (PMID 20828602)
- Rosiglitazone affects the reaction [[Streptozocin co-treated with Dietary Carbohydrates co-treated with Dietary Fats] affects glutathione peroxidase activity], in Serum (PMID 20828602)
- Rosiglitazone affects the reaction [[Streptozocin co-treated with Dietary Carbohydrates co-treated with Dietary Fats] affects glutathione peroxidase activity], in Liver (PMID 20828602)
- [Streptozocin co-treated with Dietary Carbohydrates co-treated with Dietary Fats] affects glutathione peroxidase activity, in Serum (PMID 20828602)
- [Streptozocin co-treated with Dietary Carbohydrates co-treated with Dietary Fats] affects glutathione peroxidase activity, in Liver (PMID 20828602)
- [Dietary Carbohydrates co-treated with Dietary Fats] results in increased lactate dehydrogenase activity, in Plasma (PMID 22535755)
- Quercetin inhibits the reaction [[Dietary Carbohydrates co-treated with Dietary Fats] results in increased lactate dehydrogenase activity], in Plasma (PMID 22535755)
- [Dietary Carbohydrates co-treated with Dietary Fats] results in increased L-aspartate:2-oxoglutarate aminotransferase activity, in Plasma (PMID 22535755)
- [Dietary Carbohydrates co-treated with Dietary Fats] results in increased leukocyte migration involved in inflammatory response, in Heart Ventricles (PMID 22535755)
- [Dietary Carbohydrates co-treated with Dietary Fats] results in increased leukocyte migration involved in inflammatory response, in Liver (PMID 22535755)
- Quercetin inhibits the reaction [[Dietary Carbohydrates co-treated with Dietary Fats] results in increased leukocyte migration involved in inflammatory response], in Heart Ventricles (PMID 22535755)
- Dietary Carbohydrates inhibits the reaction [sodium arsenite results in increased membrane lipid catabolic process], in Heart (PMID 24368942)
- Dietary Carbohydrates inhibits the reaction [sodium arsenite results in increased membrane lipid catabolic process], in Lung (PMID 24368942)
- Dietary Carbohydrates inhibits the reaction [sodium arsenite affects negative regulation of catalase activity], in Heart (PMID 24368942)
- Dietary Carbohydrates inhibits the reaction [sodium arsenite affects negative regulation of catalase activity], in Lung (PMID 24368942)
- Dietary Carbohydrates inhibits the reaction [sodium arsenite affects negative regulation of catalase activity], in Kidney (PMID 24368942)
- Dietary Carbohydrates inhibits the reaction [sodium arsenite affects negative regulation of glutathione peroxidase activity], in Heart (PMID 24368942)
- Dietary Carbohydrates inhibits the reaction [sodium arsenite affects negative regulation of glutathione peroxidase activity], in Lung (PMID 24368942)
- Dietary Carbohydrates inhibits the reaction [sodium arsenite affects negative regulation of glutathione peroxidase activity], in Kidney (PMID 24368942)
- Dietary Carbohydrates inhibits the reaction [sodium arsenite affects negative regulation of superoxide dismutase activity], in Heart (PMID 24368942)
- Dietary Carbohydrates inhibits the reaction [sodium arsenite affects negative regulation of superoxide dismutase activity], in Lung (PMID 24368942)
- Dietary Carbohydrates inhibits the reaction [sodium arsenite affects negative regulation of superoxide dismutase activity], in Kidney (PMID 24368942)
- Dietary Carbohydrates inhibits the reaction [Acetylcholine results in increased relaxation of vascular associated smooth muscle], in Aorta, Thoracic (PMID 23872130)
- Resveratrol inhibits the reaction [Dietary Carbohydrates inhibits the reaction [Acetylcholine results in increased relaxation of vascular associated smooth muscle]], in Aorta, Thoracic (PMID 23872130)
- Dietary Carbohydrates results in decreased response to insulin, in Aorta, Thoracic (PMID 23872130)
- Resveratrol inhibits the reaction [Dietary Carbohydrates results in decreased response to insulin], in Aorta, Thoracic (PMID 23872130)
- Dietary Carbohydrates inhibits the reaction [sodium arsenite affects response to oxidative stress], in Heart (PMID 24368942)
- Dietary Carbohydrates inhibits the reaction [sodium arsenite affects response to oxidative stress], in Lung (PMID 24368942)
- Dietary Carbohydrates inhibits the reaction [sodium arsenite affects response to oxidative stress], in Kidney (PMID 24368942)
- Berberine affects the reaction [[Streptozocin co-treated with Dietary Carbohydrates co-treated with Dietary Fats] affects superoxide dismutase activity], in Serum (PMID 20828602)
- Berberine affects the reaction [[Streptozocin co-treated with Dietary Carbohydrates co-treated with Dietary Fats] affects superoxide dismutase activity], in Liver (PMID 20828602)
- Rosiglitazone affects the reaction [[Streptozocin co-treated with Dietary Carbohydrates co-treated with Dietary Fats] affects superoxide dismutase activity], in Liver (PMID 20828602)
- Rosiglitazone affects the reaction [[Streptozocin co-treated with Dietary Carbohydrates co-treated with Dietary Fats] affects superoxide dismutase activity], in Serum (PMID 20828602)
- [Streptozocin co-treated with Dietary Carbohydrates co-treated with Dietary Fats] affects superoxide dismutase activity, in Serum (PMID 20828602)
- [Streptozocin co-treated with Dietary Carbohydrates co-treated with Dietary Fats] affects superoxide dismutase activity, in Liver (PMID 20828602)
- [Dietary Carbohydrates co-treated with Dietary Fats] results in increased triglyceride biosynthetic process, in Plasma (PMID 22535755)
- Quercetin promotes the reaction [[Dietary Carbohydrates co-treated with Dietary Fats] results in increased triglyceride biosynthetic process], in Plasma (PMID 22535755)
- Dietary Carbohydrates affects triglyceride homeostasis, in Plasma (PMID 23872130)
- Resveratrol inhibits the reaction [Dietary Carbohydrates affects triglyceride homeostasis], in Plasma (PMID 23872130)
- [Dietary Carbohydrates co-treated with Dietary Fats] affects urate metabolic process, in Plasma (PMID 22535755)
- Quercetin affects the reaction [[Dietary Carbohydrates co-treated with Dietary Fats] affects urate metabolic process], in Plasma (PMID 22535755)
- [Dietary Fats co-treated with Dietary Carbohydrates] inhibits the reaction [Norepinephrine results in increased vasoconstriction], in Aorta, Thoracic (PMID 22535755)
- Quercetin inhibits the reaction [[Dietary Fats co-treated with Dietary Carbohydrates] inhibits the reaction [Norepinephrine results in increased vasoconstriction]], in Aorta, Thoracic (PMID 22535755)
- [Dietary Fats co-treated with Dietary Carbohydrates] inhibits the reaction [Acetylcholine results in increased vasodilation], in Aorta, Thoracic (PMID 22535755)
- [Dietary Fats co-treated with Dietary Carbohydrates] inhibits the reaction [Nitroprusside results in increased vasodilation], in Aorta, Thoracic (PMID 22535755)
- Quercetin inhibits the reaction [[Dietary Fats co-treated with Dietary Carbohydrates] inhibits the reaction [Acetylcholine results in increased vasodilation]], in Aorta, Thoracic (PMID 22535755)
- Quercetin promotes the reaction [[Dietary Fats co-treated with Dietary Carbohydrates] inhibits the reaction [Nitroprusside results in increased vasodilation]], in Aorta, Thoracic (PMID 22535755)
